49 reactions in ModelSEED biochemistry, ordered through shared intermediates.

1. rxn00429 | Formaldehyde:NAD+ oxidoreductase | H2O + NAD + Formaldehyde => NADH + Formate + 2 H+ | EC 1.2.1.46; dG'0 -9.8 +/- 0.5 kcal/mol (eQuilibrator)
2. rxn00435 | Formaldehyde:formaldehyde oxidoreductase | H2O + 2 Formaldehyde => Formate + H+ + Methanol | EC 1.2.98.1, 1.2.99.4
3. rxn03596 | 1,2-Dichloroethane halidohydrolase | H2O + Dutch liquid <=> H+ + Cl- + 2-Chloroethanol | EC 3.8.1.5
4. rxn00428 | dichloromethane chloride-lyase (adding H2O; chloride-hydrolysing; formaldehyde-forming) | Formaldehyde + 2 H+ + 2 Cl- => H2O + Dichloromethane | EC 4.5.1.3
5. rxn03668 | trans-1,3-Dichloropropene chlorohydrolase | H2O + trans-1,3-Dichloropropene <=> H+ + Cl- + trans-3-Chloro-2-propene-1-ol | EC 3.8.1.5
6. rxn03789 | R05498 | Cl- + Ethylene => H+ + Chloroethylene | EC 1.97.1.-
7. rxn03793 | R05502 | Cl- + Chloroethylene => H+ + trans-1,2-Dichloroethene | EC 1.97.1.-
8. rxn03669 | cis-1,3-Dichloropropene chlorohydrolase | H2O + cis-1,3-Dichloropropene <=> H+ + Cl- + cis-3-Chloro-2-propene-1-ol | EC 3.8.1.5
9. rxn03794 | R05503 | Cl- + Chloroethylene => H+ + cis-1,2-Dichloroethene | EC 1.97.1.-
10. rxn03790 | R05499 | H+ + PCE <=> Cl- + TCE | EC 1.97.1.8
11. rxn03791 | R05500 | H+ + TCE <=> Cl- + trans-1,2-Dichloroethene | EC 1.97.1.8
12. rxn16017 | R09155 | Cl- + Chloroethane => H+ + 1,1-Dichloroethane | EC 1.97.1.-
13. rxn16010 | R09148 | NADH + O2 + H+ + 1,1,1-Trichloroethane => H2O + NAD + Trichloroethanol | EC 1.14.13.-
14. rxn16011 | R09149 | Trichloroethanol => 2 H+ + Chloral | EC 1.1.-.-; dG'0 -6.6 +/- 0.5 kcal/mol (eQuilibrator)
15. rxn16012 | R09150 | Chloral => Trichloroacetate | EC 1.1.-.-
16. rxn16019 | R09157 | 2 H2O + Trichloroacetate => 4 H+ + 3 Cl- + Oxalate | EC 3.8.1.-
17. rxn16016 | R09154 | H+ + 1,1,1-Trichloroethane <=> Cl- + 1,1-Dichloroethane | EC 1.97.1.-
18. rxn16018 | R09156 | Chloroethane => Acetaldehyde | EC 1.13.12.-
19. rxn03681 | acetaldehyde hydro-lyase | Acetaldehyde => H2O + Ethyne | EC 4.2.1.112
20. rxn06926 | reduced ferredoxin:acetylene oxidoreductase (ATP-hydrolysing) | H2O + ATP + H+ + Ethyne + Reducedferredoxin <=> ADP + Phosphate + Ethylene + Oxidizedferredoxin | EC 1.18.6.1
21. rxn03744 | R05444 | NADH + O2 + H+ + Ethylene => H2O + NAD + Ethylene oxide | EC 1.14.13.69
22. rxn03653 | R05351 | NAD + CoA + Ethylene oxide <=> NADH + Acetyl-CoA + H+ | EC 1.1.1.-
23. rxn39931 | chloroethane,donor:oxygen oxidoreductase (dechlorinating, acetaldehyde-forming) | O2 + AH2 + Chloroethane <=> H2O + Acetaldehyde + Cl- + A
24. rxn03552 | R05237 | H2O + 3-Chloroallyl aldehyde => 3 H+ + trans-3-Chloroacrylic acid | EC 1.2.1.3; dG'0 -22.1 +/- 0.6 kcal/mol (eQuilibrator)
25. rxn06906 | trans-3-chloroacrylic acid chlorohydrolase | H2O + trans-3-Chloroacrylic acid <=> H+ + Cl- + 3-Oxopropanoate | EC 3.8.1.-
26. rxn04782 | R06973 | H+ + 3-Oxopropanoate => CO2 + Acetaldehyde | EC 4.1.1.-; dG'0 -4.3 +/- 1.1 kcal/mol (Group contribution)
27. rxn03597 | 2-chloroethanol:cytochrome c oxidoreductase | Pyrroloquinoline-quinone + 2-Chloroethanol <=> PQQH2 + 2-Chloroethanal | EC 1.1.2.8
28. rxn03598 | Chloroacetaldehyde:NAD+ oxidoreductase | H2O + NAD + 2-Chloroethanal => NADH + 2 H+ + Chloroacetic acid | EC 1.2.1.-, 1.2.1.3; dG'0 -8.6 +/- 0.4 kcal/mol (eQuilibrator)
29. rxn03599 | Chloroacetic acid halidohydrolase | H2O + Chloroacetic acid <=> H+ + Cl- + Glycolate | EC 3.8.1.2, 3.8.1.3
30. rxn03792 | R05501 | H+ + TCE <=> Cl- + cis-1,2-Dichloroethene | EC 1.97.1.8
31. rxn04074 | ethylene oxide hydrolase | H2O + Ethylene oxide <=> 1,2-Ethanediol | EC 3.3.2.10
32. rxn06890 | R05238 | H2O + cis-3-Chloroallyl aldehyde => 3 H+ + cis-3-Chloroacrylic acid | EC 1.2.1.3; dG'0 -22.1 +/- 0.6 kcal/mol (eQuilibrator)
33. rxn06907 | cis-3-chloroacrylic acid chlorohydrolase | H2O + cis-3-Chloroacrylic acid <=> H+ + Cl- + 3-Oxopropanoate | EC 3.8.1.-
34. rxn14054 | trans-3-Chloro-2-propene-1-ol:NAD+ oxidoreductase | NAD + trans-3-Chloro-2-propene-1-ol <=> NADH + H+ + 3-Chloroallyl aldehyde | EC 1.1.1.1; dG'0 6.9 +/- 0.3 kcal/mol (eQuilibrator)
35. rxn14089 | cis-3-chloro-2-propene-1-ol:NAD+ oxidoreductase | NAD + cis-3-Chloro-2-propene-1-ol <=> NADH + H+ + cis-3-Chloroallyl aldehyde | EC 1.1.1.1; dG'0 6.9 +/- 0.3 kcal/mol (eQuilibrator)
36. rxn15990 | 2-chloroethanol:cytochrome c oxidoreductase | 2-Chloroethanol + 2 Cytochrome cL <=> 2-Chloroethanal + 2 Reduced cytochrome cL | EC 1.1.2.7
37. rxn16003 | R09141 | NADH + O2 + H+ + TCE => H2O + NAD + TCE epoxide | EC 1.14.13.-
38. rxn16004 | R09142 | TCE epoxide => CO
39. rxn16005 | R09143 | TCE epoxide => Dichloroacetate
40. rxn16006 | R09144 | TCE epoxide => Glyoxalate
41. rxn16007 | R09145 | TCE epoxide => Formate
42. rxn16008 | R09146 | TCE => Chloral | EC 1.14.-.-
43. rxn16009 | R09147 | TCE => TCE epoxide | EC 1.14.-.-
44. rxn16013 | toluene dioxygenase | H2O + TCE => Glyoxalate + 3 Cl- | EC 1.14.12.11
45. rxn16014 | toluene dioxygenase | 2 H2O + TCE => Formate + 3 Cl- | EC 1.14.12.11
46. rxn16020 | R09158 | Trichloroacetate <=> CO2
47. rxn39494 | 2-chloroethanol:cytochrome c oxidoreductase | 2 Cytochrome c3+ + 2-Chloroethanol <=> 2 Cytochrome c2+ + 2-Chloroethanal
48. rxn39929 | trichloroethene,NADH:oxygen oxidoreductase (glyoxylate-forming) | H2O + NADH + O2 + TCE => NAD + Glyoxalate + 3 H+ + 3 Cl-
49. rxn39930 | trichloroethene,NADH:oxygen oxidoreductase (formate-forming) | 2 H2O + NADH + O2 + TCE => NAD + 2 Formate + 4 H+ + 3 Cl-

Name of this KEGG pathway: Chloroalkane and chloroalkene degradation